A drug

Properties
- Formula: KOH
- Exact mass: 55.9664
- Mol weight: 56.11

Efficacy
- Emollient, Pharmaceutic aid (alkalizing, caustic)

Name of this drug: Potassium hydroxide (JP19/NF)
KEGG drug D01168

Classification
- Therapeutic category of drugs in Japan > 7  Agents not mainly for therapeutic purpose > 71  Dispensing medicines > 719  Miscellaneous > 7190  Miscellaneous
- Risk category of Japanese OTC drugs > Second-class OTC drugs > Inorganic and organic chemicals > Potassium hydroxide
- Drugs listed in the Japanese Pharmacopoeia > Chemicals

Comment
- Component of Glycerin and potash solution
- Same as: C12568
- Therapeutic category: 7190
- Product: D01168<JP>
- Product (mixture): D04809<JP> D06417<JP>

Cross-references
- CAS: 1310-58-3
- PubChem: 7848231
- ChEBI: 32035
- J-GLOBAL: J43.933I
